One subsystem of Bordbar2011_TissueSpecific-Myocyte_MetablicNetwork (BioModels MODEL1111070002), a genome-scale metabolic model of Homo sapiens: 23 reactions and 42 genes.

1. adenylate kinase, EC 2.7.4.3
   AMP + ATP <-> 2 ADP  (cytoplasm)
   Genes: NM_000476.1 or NM_174858.1 or NM_012093.2 or NM_152327.1

2. deoxyguanylate kinase (dGMP:ATP), EC 2.7.4.12, 2.7.4.13, 2.7.4.8
   ATP + dGMP <-> ADP + dGDP  (cytoplasm)
   Genes: NM_000858.4

3. nucleoside-diphosphate kinase (ATP:dGDP), EC 2.7.4.6
   ATP + dGDP <-> ADP + dGTP  (cytoplasm)
   Genes: (NM_000269.2 and NM_002512.2) or (NM_001018139.1 and NM_198175.1) or (NM_000269.2 and NM_001018139.1) or NM_013330.3 or NM_002513.2 or (NM_000269.2 and NM_001018138.1) or (NM_001018137.1 and NM_198175.1) or NM_005793.3 or NM_197972.1 or (NM_001018138.1 and NM_198175.1) or (NM_000269.2 and NM_001018137.1) or (NM_002512.2 and NM_198175.1)

4. nucleoside-diphosphate kinase (ATP:GDP), EC 2.7.4.6
   ATP + GDP <-> ADP + GTP  (cytoplasm)
   Genes: (NM_000269.2 and NM_001018138.1) or (NM_001018137.1 and NM_198175.1) or (NM_000269.2 and NM_001018139.1) or NM_013330.3 or NM_002513.2 or (NM_001018138.1 and NM_198175.1) or (NM_000269.2 and NM_001018137.1) or NM_197972.1 or (NM_000269.2 and NM_002512.2) or (NM_001018139.1 and NM_198175.1) or NM_005793.3 or (NM_002512.2 and NM_198175.1)

5. inorganic diphosphatase, EC 3.6.1.1
   H2O + Diphosphate -> H+ + 2 Phosphate  (cytoplasm)
   Genes: NM_021129.3

6. phosphoribosylpyrophosphate synthetase, EC 2.7.6.1
   ATP + alpha-D-Ribose 5-phosphate <-> AMP + H+ + 5-Phospho-alpha-D-ribose 1-diphosphate  (cytoplasm)
   Genes: NM_002764.2 or NM_002765.3 or NM_175886.2 or NM_001039091.1

7. glutamine phosphoribosyldiphosphate amidotransferase, EC 2.4.2.14
   L-Glutamine + H2O + 5-Phospho-alpha-D-ribose 1-diphosphate -> L-Glutamate + Diphosphate + 5-Phospho-beta-D-ribosylamine  (cytoplasm)
   Genes: NM_002703.3

8. phosphoribosylglycinamide synthetase
   ATP + Glycine + 5-Phospho-beta-D-ribosylamine -> ADP + N1-(5-Phospho-D-ribosyl)glycinamide + H+ + Phosphate  (cytoplasm)
   Genes: NM_175085.1 or NM_000819.3

9. phosphoribosylglycinamide formyltransferase, irreversible
   10-Formyltetrahydrofolate + N1-(5-Phospho-D-ribosyl)glycinamide -> N2-Formyl-N1-(5-phospho-D-ribosyl)glycinamide + H+ + 5,6,7,8-Tetrahydrofolate  (cytoplasm)
   Genes: NM_000819.3 or NM_175085.1

10. phosphoribosylformylglycinamidine synthase, EC 6.3.5.3
   ATP + N2-Formyl-N1-(5-phospho-D-ribosyl)glycinamide + L-Glutamine + H2O -> ADP + 2-(Formamido)-N1-(5-phospho-D-ribosyl)acetamidine + L-Glutamate + 2 H+ + Phosphate  (cytoplasm)
   Genes: NM_012393.1

11. phosphoribosylaminoimidazole synthetase, EC 6.3.3.1
   ATP + 2-(Formamido)-N1-(5-phospho-D-ribosyl)acetamidine -> ADP + 5-amino-1-(5-phospho-D-ribosyl)imidazole + H+ + Phosphate  (cytoplasm)
   Genes: NM_000819.3 or NM_175085.1

12. phosphoribosylaminoimidazole carboxylase, EC 4.1.1.21
   5-amino-1-(5-phospho-D-ribosyl)imidazole + CO2 <-> 5-amino-1-(5-phospho-D-ribosyl)imidazole-4-carboxylate + H+  (cytoplasm)
   Genes: NM_001079525.1 or NM_006452.3 or NM_001079524.1

13. phosphoribosylaminoimidazolesuccinocarboxamide synthase
   5-amino-1-(5-phospho-D-ribosyl)imidazole-4-carboxylate + L-Aspartate + ATP <-> (S)-2-[5-Amino-1-(5-phospho-D-ribosyl)imidazole-4-carboxamido]succinate + ADP + H+ + Phosphate  (cytoplasm)
   Genes: NM_006452.3 or NM_001079525.1 or NM_001079524.1

14. adenylosuccinate lyase, EC 4.3.2.2
   (S)-2-[5-Amino-1-(5-phospho-D-ribosyl)imidazole-4-carboxamido]succinate <-> 5-Amino-1-(5-Phospho-D-ribosyl)imidazole-4-carboxamide + Fumarate  (cytoplasm)
   Genes: NM_000026.1

15. phosphoribosylaminoimidazolecarboxamide formyltransferase, EC 2.1.2.3
   10-Formyltetrahydrofolate + 5-Amino-1-(5-Phospho-D-ribosyl)imidazole-4-carboxamide <-> 5-Formamido-1-(5-phospho-D-ribosyl)imidazole-4-carboxamide + 5,6,7,8-Tetrahydrofolate  (cytoplasm)
   Genes: NM_004044.4

16. IMP cyclohydrolase, EC 2.1.2.3, 3.5.4.10
   H2O + IMP <-> 5-Formamido-1-(5-phospho-D-ribosyl)imidazole-4-carboxamide  (cytoplasm)
   Genes: NM_004044.4

17. ribonucleoside-diphosphate reductase (ADP), EC 1.17.4.1
   ADP + Reduced thioredoxin -> dADP + H2O + Oxidized thioredoxin  (cytoplasm)
   Genes: (NM_001033.2 and NM_001034.1) and NM_003329.2

18. nucleoside-diphosphate kinase (ATP:dADP), EC 2.7.4.6
   ATP + dADP <-> ADP + dATP  (cytoplasm)
   Genes: (NM_002512.2 and NM_198175.1) or (NM_000269.2 and NM_002512.2) or (NM_001018139.1 and NM_198175.1) or (NM_000269.2 and NM_001018139.1) or NM_013330.3 or NM_002513.2 or (NM_001018137.1 and NM_198175.1) or (NM_000269.2 and NM_001018137.1) or NM_005793.3 or NM_197972.1 or (NM_001018138.1 and NM_198175.1) or (NM_000269.2 and NM_001018138.1)

19. ribonucleoside-diphosphate reductase (GDP), EC 1.17.4.1
   GDP + Reduced thioredoxin -> dGDP + H2O + Oxidized thioredoxin  (cytoplasm)
   Genes: (NM_001033.2 and NM_001034.1) and NM_003329.2

20. guanylate kinase (GMP:ATP), EC 2.7.4.8
   ATP + GMP <-> ADP + GDP  (cytoplasm)
   Genes: NM_000858.4

21. GMP reductase, EC 1.7.1.7
   GMP + 2 H+ + NADPH -> IMP + NADP+ + Ammonium  (cytoplasm)
   Genes: NM_001002000.1 or NM_001002001.1 or NM_016576.3 or NM_006877.3 or NM_001002002.1

22. IMP dehydrogenase, EC 1.1.1.205
   H2O + IMP + NAD+ -> H+ + NADH + Xanthosine 5'-phosphate  (cytoplasm)
   Genes: NM_000884.2 or NM_001102605.1 or NM_000883.2 or NM_183243.1

23. GMP synthase (glutamine-hydrolysing), EC 6.3.5.2
   ATP + L-Glutamine + H2O + Xanthosine 5'-phosphate -> AMP + L-Glutamate + GMP + 2 H+ + Diphosphate  (cytoplasm)
   Genes: NM_003875.2

Subsystem: Purine Metabolism